Organism: Oncorhynchus mykiss (Rainbow trout) (Salmo gairdneri)

Member: Cytochrome c oxidase subunit 6A, mitochondrial, UniProt O13085
  Location: Mitochondrion inner membrane; Single-pass membrane protein
  Function: Component of the cytochrome c oxidase, the last enzyme in the mitochondrial electron transport chain which drives oxidative phosphorylation. The respiratory chain contains 3 multisubunit complexes succinate dehydrogenase (complex II, CII), ubiquinol-cytochrome c oxidoreductase (cytochrome b-c1 complex, complex III, CIII) and cytochrome c oxidase (complex IV, CIV), that cooperate to transfer electrons derived from NADH and succinate to molecular oxygen, creating an electrochemical gradient over the inner membrane that drives transmembrane transport and the ATP synthase. Cytochrome c oxidase is the component of the respiratory chain that catalyzes the reduction of oxygen to water. Electrons originating from reduced cytochrome c in the intermembrane space (IMS) are transferred via the dinuclear copper A center (CU(A)) of subunit 2 and heme A of subunit 1 to the active site in subunit 1, a binuclear center (BNC) formed by heme A3 and copper B (CU(B)). The BNC reduces molecular oxygen to 2 water molecules unsing 4 electrons from cytochrome c in the IMS and 4 protons from the mitochondrial matrix.
  Evidence for the pathway: by similarity
Member: Cytochrome c oxidase polypeptide 4, mitochondrial, UniProt P80327
  Location: Mitochondrion inner membrane; Single-pass membrane protein
  Function: Component of the cytochrome c oxidase, the last enzyme in the mitochondrial electron transport chain which drives oxidative phosphorylation. The respiratory chain contains 3 multisubunit complexes succinate dehydrogenase (complex II, CII), ubiquinol-cytochrome c oxidoreductase (cytochrome b-c1 complex, complex III, CIII) and cytochrome c oxidase (complex IV, CIV), that cooperate to transfer electrons derived from NADH and succinate to molecular oxygen, creating an electrochemical gradient over the inner membrane that drives transmembrane transport and the ATP synthase. Cytochrome c oxidase is the component of the respiratory chain that catalyzes the reduction of oxygen to water. Electrons originating from reduced cytochrome c in the intermembrane space (IMS) are transferred via the dinuclear copper A center (CU(A)) of subunit 2 and heme A of subunit 1 to the active site in subunit 1, a binuclear center (BNC) formed by heme A3 and copper B (CU(B)). The BNC reduces molecular oxygen to 2 water molecules using 4 electrons from cytochrome c in the IMS and 4 protons from the mitochondrial matrix.
  Evidence for the pathway: by similarity
Member: Cytochrome c oxidase subunit 5B heart, mitochondrial, UniProt P80329
  Location: Mitochondrion inner membrane; Peripheral membrane protein; Matrix side
  Function: Component of the cytochrome c oxidase, the last enzyme in the mitochondrial electron transport chain which drives oxidative phosphorylation. The respiratory chain contains 3 multisubunit complexes succinate dehydrogenase (complex II, CII), ubiquinol-cytochrome c oxidoreductase (cytochrome b-c1 complex, complex III, CIII) and cytochrome c oxidase (complex IV, CIV), that cooperate to transfer electrons derived from NADH and succinate to molecular oxygen, creating an electrochemical gradient over the inner membrane that drives transmembrane transport and the ATP synthase. Cytochrome c oxidase is the component of the respiratory chain that catalyzes the reduction of oxygen to water. Electrons originating from reduced cytochrome c in the intermembrane space (IMS) are transferred via the dinuclear copper A center (CU(A)) of subunit 2 and heme A of subunit 1 to the active site in subunit 1, a binuclear center (BNC) formed by heme A3 and copper B (CU(B)). The BNC reduces molecular oxygen to 2 water molecules using 4 electrons from cytochrome c in the IMS and 4 protons from the mitochondrial matrix.
  Evidence for the pathway: by similarity
Member: Cytochrome c oxidase subunit 5B liver, mitochondrial, UniProt P80330
  Location: Mitochondrion inner membrane; Peripheral membrane protein; Matrix side
  Function: Component of the cytochrome c oxidase, the last enzyme in the mitochondrial electron transport chain which drives oxidative phosphorylation. The respiratory chain contains 3 multisubunit complexes succinate dehydrogenase (complex II, CII), ubiquinol-cytochrome c oxidoreductase (cytochrome b-c1 complex, complex III, CIII) and cytochrome c oxidase (complex IV, CIV), that cooperate to transfer electrons derived from NADH and succinate to molecular oxygen, creating an electrochemical gradient over the inner membrane that drives transmembrane transport and the ATP synthase. Cytochrome c oxidase is the component of the respiratory chain that catalyzes the reduction of oxygen to water. Electrons originating from reduced cytochrome c in the intermembrane space (IMS) are transferred via the dinuclear copper A center (CU(A)) of subunit 2 and heme A of subunit 1 to the active site in subunit 1, a binuclear center (BNC) formed by heme A3 and copper B (CU(B)). The BNC reduces molecular oxygen to 2 water molecules using 4 electrons from cytochrome c in the IMS and 4 protons from the mitochondrial matrix.
  Evidence for the pathway: by similarity
Member: Cytochrome c oxidase subunit 6C, UniProt P80331
  Location: Mitochondrion inner membrane; Single-pass membrane protein
  Function: Component of the cytochrome c oxidase, the last enzyme in the mitochondrial electron transport chain which drives oxidative phosphorylation. The respiratory chain contains 3 multisubunit complexes succinate dehydrogenase (complex II, CII), ubiquinol-cytochrome c oxidoreductase (cytochrome b-c1 complex, complex III, CIII) and cytochrome c oxidase (complex IV, CIV), that cooperate to transfer electrons derived from NADH and succinate to molecular oxygen, creating an electrochemical gradient over the inner membrane that drives transmembrane transport and the ATP synthase. Cytochrome c oxidase is the component of the respiratory chain that catalyzes the reduction of oxygen to water. Electrons originating from reduced cytochrome c in the intermembrane space (IMS) are transferred via the dinuclear copper A center (CU(A)) of subunit 2 and heme A of subunit 1 to the active site in subunit 1, a binuclear center (BNC) formed by heme A3 and copper B (CU(B)). The BNC reduces molecular oxygen to 2 water molecules using 4 electrons from cytochrome c in the IMS and 4 protons from the mitochondrial matrix.
  Evidence for the pathway: by similarity
Member: Cytochrome c oxidase subunit 7A-heart, mitochondrial, UniProt P80332
  Location: Mitochondrion inner membrane; Single-pass membrane protein
  Function: Component of the cytochrome c oxidase, the last enzyme in the mitochondrial electron transport chain which drives oxidative phosphorylation. The respiratory chain contains 3 multisubunit complexes succinate dehydrogenase (complex II, CII), ubiquinol-cytochrome c oxidoreductase (cytochrome b-c1 complex, complex III, CIII) and cytochrome c oxidase (complex IV, CIV), that cooperate to transfer electrons derived from NADH and succinate to molecular oxygen, creating an electrochemical gradient over the inner membrane that drives transmembrane transport and the ATP synthase. Cytochrome c oxidase is the component of the respiratory chain that catalyzes the reduction of oxygen to water. Electrons originating from reduced cytochrome c in the intermembrane space (IMS) are transferred via the dinuclear copper A center (CU(A)) of subunit 2 and heme A of subunit 1 to the active site in subunit 1, a binuclear center (BNC) formed by heme A3 and copper B (CU(B)). The BNC reduces molecular oxygen to 2 water molecules using 4 electrons from cytochrome c in the IMS and 4 protons from the mitochondrial matrix.
  Evidence for the pathway: by similarity
Member: Cytochrome c oxidase subunit 7A-liver, mitochondrial, UniProt P80333
  Location: Mitochondrion inner membrane; Single-pass membrane protein
  Function: Component of the cytochrome c oxidase, the last enzyme in the mitochondrial electron transport chain which drives oxidative phosphorylation. The respiratory chain contains 3 multisubunit complexes succinate dehydrogenase (complex II, CII), ubiquinol-cytochrome c oxidoreductase (cytochrome b-c1 complex, complex III, CIII) and cytochrome c oxidase (complex IV, CIV), that cooperate to transfer electrons derived from NADH and succinate to molecular oxygen, creating an electrochemical gradient over the inner membrane that drives transmembrane transport and the ATP synthase. Cytochrome c oxidase is the component of the respiratory chain that catalyzes the reduction of oxygen to water. Electrons originating from reduced cytochrome c in the intermembrane space (IMS) are transferred via the dinuclear copper A center (CU(A)) of subunit 2 and heme A of subunit 1 to the active site in subunit 1, a binuclear center (BNC) formed by heme A3 and copper B (CU(B)). The BNC reduces molecular oxygen to 2 water molecules using 4 electrons from cytochrome c in the IMS and 4 protons from the mitochondrial matrix.
  Evidence for the pathway: by similarity
Member: Cytochrome c oxidase polypeptide VIIc, UniProt P80334
  Location: Mitochondrion inner membrane; Single-pass membrane protein
  Function: Component of the cytochrome c oxidase, the last enzyme in the mitochondrial electron transport chain which drives oxidative phosphorylation. The respiratory chain contains 3 multisubunit complexes succinate dehydrogenase (complex II, CII), ubiquinol-cytochrome c oxidoreductase (cytochrome b-c1 complex, complex III, CIII) and cytochrome c oxidase (complex IV, CIV), that cooperate to transfer electrons derived from NADH and succinate to molecular oxygen, creating an electrochemical gradient over the inner membrane that drives transmembrane transport and the ATP synthase. Cytochrome c oxidase is the component of the respiratory chain that catalyzes the reduction of oxygen to water. Electrons originating from reduced cytochrome c in the intermembrane space (IMS) are transferred via the dinuclear copper A center (CU(A)) of subunit 2 and heme A of subunit 1 to the active site in subunit 1, a binuclear center (BNC) formed by heme A3 and copper B (CU(B)). The BNC reduces molecular oxygen to 2 water molecules using 4 electrons from cytochrome c in the IMS and 4 protons from the mitochondrial matrix.
  Evidence for the pathway: by similarity
Member: Cytochrome c oxidase subunit 8B, mitochondrial, UniProt P80335
  Location: Mitochondrion inner membrane; Single-pass membrane protein
  Function: Component of the cytochrome c oxidase, the last enzyme in the mitochondrial electron transport chain which drives oxidative phosphorylation. The respiratory chain contains 3 multisubunit complexes succinate dehydrogenase (complex II, CII), ubiquinol-cytochrome c oxidoreductase (cytochrome b-c1 complex, complex III, CIII) and cytochrome c oxidase (complex IV, CIV), that cooperate to transfer electrons derived from NADH and succinate to molecular oxygen, creating an electrochemical gradient over the inner membrane that drives transmembrane transport and the ATP synthase. Cytochrome c oxidase is the component of the respiratory chain that catalyzes the reduction of oxygen to water. Electrons originating from reduced cytochrome c in the intermembrane space (IMS) are transferred via the dinuclear copper A center (CU(A)) of subunit 2 and heme A of subunit 1 to the active site in subunit 1, a binuclear center (BNC) formed by heme A3 and copper B (CU(B)). The BNC reduces molecular oxygen to 2 water molecules using 4 electrons from cytochrome c in the IMS and 4 protons from the mitochondrial matrix.
  Evidence for the pathway: by similarity
Member: Cytochrome c oxidase subunit 5A, mitochondrial, gene cox5a, UniProt P80328
  Location: Mitochondrion inner membrane; Peripheral membrane protein; Matrix side
  Function: Component of the cytochrome c oxidase, the last enzyme in the mitochondrial electron transport chain which drives oxidative phosphorylation. The respiratory chain contains 3 multisubunit complexes succinate dehydrogenase (complex II, CII), ubiquinol-cytochrome c oxidoreductase (cytochrome b-c1 complex, complex III, CIII) and cytochrome c oxidase (complex IV, CIV), that cooperate to transfer electrons derived from NADH and succinate to molecular oxygen, creating an electrochemical gradient over the inner membrane that drives transmembrane transport and the ATP synthase. Cytochrome c oxidase is the component of the respiratory chain that catalyzes the reduction of oxygen to water. Electrons originating from reduced cytochrome c in the intermembrane space (IMS) are transferred via the dinuclear copper A center (CU(A)) of subunit 2 and heme A of subunit 1 to the active site in subunit 1, a binuclear center (BNC) formed by heme A3 and copper B (CU(B)). The BNC reduces molecular oxygen to 2 water molecules using 4 electrons from cytochrome c in the IMS and 4 protons from the mitochondrial matrix.
  Evidence for the pathway: by similarity
Member: Cytochrome c oxidase subunit 1, gene mt-co1, UniProt P48170, EC 7.1.1.9
  4 Fe(II)-[cytochrome c] + O2 + 8 H(+)(in) => 4 Fe(III)-[cytochrome c] + 2 H2O + 4 H(+)(out) [RHEA:11436]
  Cofactors: heme, Cu cation
  Location: Mitochondrion inner membrane; Multi-pass membrane protein
  Evidence for the pathway: by similarity

Pathway: oxidative phosphorylation (energy metabolism) in Oncorhynchus mykiss (Rainbow trout) (Salmo gairdneri).
